Lutetium Lu177 edotreotide (USAN)
KEGG drug D12431

[Properties]
Formula: C65H89N14O18S2. Lu
Exact mass: 1594.5358
Mol weight: 1593.59

[Efficacy]
Antineoplastic

[Targets]
SSTR2

[Pathways of the targets]
Neuroactive ligand-receptor interaction (hsa04080)
Growth hormone synthesis, secretion and action (hsa04935)
Gastric acid secretion (hsa04971)

[Classification]
Target-based classification of drugs > G Protein-coupled receptors > Rhodopsin family > Somatostatin > SSTR2

[Cross-references]
CAS: 321835-55-6
PubChem: 497620844
